Premithramycin A3 (cpd19114) in ModelSEED biochemistry

formula C41H51O18, charge -1, mass 832.0; SMILES CO[C@@H]1C([O-])=C(C(C)=O)C(=O)[C@@]2(O[C@H]3C[C@@H](O[C@H]4C[C@@H](O[C@H]5C[C@](C)(O)[C@H](O)[C@@H](C)O5)[C@@H](O)[C@@H](C)O4)[C@H](O)[C@@H](C)O3)C(=O)c3c(cc4cc(O)c(C)c(O)c4c3O)C[C@@H]12; InChIKey CPBYUTXQMSKGLY-JUEXJKKASA-M

KEGG C12387; MetaCyc CPD-14349

Formed in:
- H2O [inside] + ATP [inside] + Premithramycin A3 [inside] => ADP [inside] + Phosphate [inside] + H+ [inside] + Premithramycin A3 [outside] (rxn18838, EC 3.6.3.44)
- S-Adenosyl-L-methionine + Premithramycin A3 <=> S-Adenosyl-homocysteine + H+ + Premithramycin A3 (rxn39764)
Consumed in:
- dTDP-D-olivose + Premithramycin A3 => H+ + dTDP + 3A-Deolivosylpremithramycin B (rxn16192, EC 2.4.1.-)